Pathway figure: NOD2‐mediated HDAC6/NF‐Kb signalling pathway regulates ferroptosis induced by extracellular histone H3 in acute liver failure
Paper: NOD2‐mediated HDAC6/NF‐κb signalling pathway regulates ferroptosis induced by extracellular histone H3 in acute liver failure. Qian Chen, et al. J Cell Mol Med. 2022 Nov;26(21):5528-5538. PMC9639038, F7
Automatic matches of the figure's words to Mus musculus gene names (unchecked): H3, Hdac6, Nod2

Caption: Graphical abstract of the RAW264.7 cells experiment. (Step 1) Histone H3 was released into the extracellular environment when LPS was stimulated. (Step 2) Histone H3‐induced ferroptosis. (Step 3) Histone H3 antibody inhibited NOD2, and HDAC6 levels, the NF‐κB pathway and ferroptosis in LPS‐stimulated cells. (Step 4–1) The NOD2 agonist MDP aggravated t NOD2, and HDAC6 levels, the NF‐κB pathway and ferroptosis in histone H3‐treated cells. (Step 4–2) HDAC6‐siRNA reduced the expression of HDAC6, the NF‐κB pathway and ferroptosis, but had no effect on NOD2 in histone H3‐treated cells. (Step 4–3) MDP increased NOD2, HDAC6 levels, the NF‐κB pathway and ferroptosis in RAW264.7 cells administered histone H3 and HDAC6‐siRNA.
